# CodY regulon

Organism: Streptococcus pyogenes NZ131
Source: CollecTF

Repressed targets (15):
- Spy49_0249: site AATATTCAGATAATT at NC_011375.1:259882-259896, Consensus search, qRT-PCR [RNA], PMID 17510253
- Spy49_0271c: site AATTTTCAGTCAATT at NC_011375.1:286627-286641, Consensus search, qRT-PCR [RNA], PMID 17510253
- Spy49_0540: site TAGTTTCAGAAAATA at NC_011375.1:534552-534566, Consensus search, qRT-PCR [RNA], PMID 17510253
- Spy49_0684: site AATATTCAGAAAATT at NC_011375.1:688780-688794, Consensus search, qRT-PCR [RNA], PMID 17510253
- Spy49_1130c: site AATTTTCTGAAAAAG at NC_011375.1:1125467-1125481, Consensus search, qRT-PCR [RNA], PMID 17510253
- Spy49_1283c: site AATTTTCTGAAAAAA at NC_011375.1:1292155-1292169, Consensus search, qRT-PCR [RNA], PMID 17510253
- Spy49_1300c: site GATTTTCTGAAAAAG at NC_011375.1:1308963-1308977, Consensus search, qRT-PCR [RNA], PMID 17510253
- Spy49_1354: site ATTTTTCAGAAAATG at NC_011375.1:1356438-1356452, Consensus search, qRT-PCR [RNA], PMID 17510253
- Spy49_1371c: site AATTATCAGAAAAGA at NC_011375.1:1372597-1372611, Consensus search, qRT-PCR [RNA], PMID 17510253
- Spy49_1387c: site AATTTTCTGATAATT at NC_011375.1:1386797-1386811, Consensus search, qRT-PCR [RNA], PMID 17510253
- Spy49_1423c: site GATTTTCTGAAAAAT at NC_011375.1:1433161-1433175, Consensus search, qRT-PCR [RNA], PMID 17510253
- Spy49_1424: site ATTTTTCAGAAAATC at NC_011375.1:1433161-1433175, Consensus search, qRT-PCR [RNA], PMID 17510253
- Spy49_1553c: site TATTTTCTGAAAATA at NC_011375.1:1526659-1526673, Consensus search, qRT-PCR [RNA], PMID 17510253
- Spy49_1761c: site ATTTTTCTGAAAATG at NC_011375.1:1754966-1754980, Consensus search, qRT-PCR [RNA], PMID 17510253
- Spy49_1762: site CATTTTCAGAAAAAT at NC_011375.1:1754966-1754980, Consensus search, qRT-PCR [RNA], PMID 17510253

Regulator gene: B5XI03
